Organism: Mus musculus
Source: CORUM
Purification: anti bait coimmunoprecipitation; affinity chromatography technologies
Reference: PMID 16675459

Subunits (2):
- Mnd1 (meiotic nuclear divisions 1): Meiotic nuclear division protein 1 homolog
- Psmc3ip (proteasome (prosome, macropain) 26S subunit, ATPase 3, interacting protein): Homologous-pairing protein 2 homolog

Complex: Hop2-Mnd1 complex
Only the heterodimeric complex, but not the individual proteins, can stimulate strand invasion by Dmc1.
Functions: reciprocal meiotic recombination; meiosis I; DNA binding; enzyme regulator activity; regulation of catalytic activity; nucleus
